Organism: Homo sapiens
Source: UniProt tissue, tissue

Members (20):
AGGF1, ALOX12, BCL2A1, GJD3, GPBP1, HERPUD1, ITGA4, ITGA9, ITGB1, LTC4S, PDGFC, PDGFD, PODN, RTN4, S1PR1, SFRP1, SVEP1, TINAGL1, TOR2A, YBX2

Category: Vascular smooth muscle cells